Relations of Homo sapiens IL2RB in Comparative Toxicogenomics Database, through Pathway Commons
Pathway Commons computed the links between genes from records about chemicals. Many just mean that two genes share a chemical or a treatment in the cited papers.

IL2RB has its expression controlled by IL2 [PMID 8206753].
IL2RB is affected by (+)-catechin [PMID 24763279]; 17beta-estradiol [PMID 17404688, 31614463]; Arsenic [PMID 18414638]; Licochalcone B [PMID 33647349]; acetylsalicylic acid [PMID 15928584]; aflatoxin B1 [PMID 27153756, 30157460]; bathocuproine disulfonic acid [PMID 15477007]; benzene [PMID 15929907]; benzo[a]pyrene [PMID 27901495, 30157460]; benzo[e]pyrene [PMID 30157460]; benzoates [PMID 29472718]; bis(2-ethylhexyl) phthalate [PMID 31163220]; choline [PMID 17616785]; dexamethasone [PMID 8206753]; entinostat [PMID 27188386]; ionomycin [PMID 15477007]; methapyrilene [PMID 30157460]; methotrexate [PMID 17400583]; methyl methanesulfonate [PMID 23649840, 26011545]; naphthoquinone [PMID 23811387]; nickel atom [PMID 25583101]; ouabain [PMID 7593202]; phorbol 13-acetate 12-myristate [PMID 15477007]; progesterone [PMID 17404688]; pyrrolidine dithiocarbamate [PMID 15477007].
IL2RB is affected by valproic acid [PMID 23179753, 28001369, 29154799].